# P2xr2-P2xr3 complex
Organism: Rattus norvegicus
Source: CORUM 5.0

Subunits:
- P2rx2
- P2rx3